BRD8 (bromodomain containing 8)
Signalling relations curated in SPIKE. Organism: Homo sapiens.

Member of: NuA4 (complex)
Upstream: ATM regulates (effect not stated) BRD8 by phosphorylation [Olsen 2010, PMID 20068231]
Upstream: PRKDC regulates (effect not stated) BRD8 by phosphorylation [Olsen 2010, PMID 20068231]
Upstream: ATR regulates (effect not stated) BRD8 by phosphorylation [Olsen 2010, PMID 20068231]
Interacts with: RXRA (IP) [PMID 16189514]; PPARG (IP) [PMID 10517671, 16189514]